Type: synthetic organic, approved drug

Targets:
- α2A-adrenoceptor [ADRA2A] (agonist; pIC50 7.5; human; PMID 36101495)
- α2A-adrenoceptor [ADRA2A] (agonist; pKi 5.0; human; PMID 36101495)
- α2B-adrenoceptor [ADRA2B] (agonist; pIC50 7.5; human; PMID 36101495)
- α2B-adrenoceptor [ADRA2B] (agonist; pKi 4.6; human; PMID 36101495)
- α2C-adrenoceptor [ADRA2C] (agonist; pIC50 6.3-6.6; human; PMID 36101495, 25080296)
- α2C-adrenoceptor [ADRA2C] (agonist; pKi 4.8; human; PMID 36101495)

Ligand: moxonidine